# TNK2

Organism: Mus musculus
Source: iPTMnet
Note: the organism is that of the substrates

Substrates (phosphorylation sites) (2):
- Akt1 (Akt serine/threonine kinase 1): Y176 (UniProt); PMID 20333297
- Wasl (WASP like actin nucleation promoting factor): Y253 (UniProt); PMID 14676198
